A compound

Properties
- Formula: C14H10
- Exact mass: 178.0783
- Mol weight: 178.23

Reactions
- this compound + Oxygen + 2 H+ + 2 e- <=> Anthracene-9,10-dihydrodiol (R07687, EC 1.14.-.-)
- this compound + Oxygen + NADH + H+ <=> Anthracene-cis-1,2-dihydrodiol + NAD+ (R07704, EC 1.14.12.12)

Pathways
- Polycyclic aromatic hydrocarbon degradation (map00624)
- Metabolic pathways (map01100)
- Microbial metabolism in diverse environments (map01120)

Name of this compound: Anthracene
KEGG compound C14315

Cross-references
- CAS: 120-12-7
- PubChem: 17395315
- ChEBI: 35298
- PDB-CCD: AN3[PDBj]
- NIKKAJI: J2.916E
